jasmonoyl-amino acid conjugates biosynthesis I

Organism: Arabidopsis thaliana
Source: AraCyc PMN 17

Identifier: PWY-6220
Pathway class: Jasmonate Biosynthesis
Part of: superpathway of jasmonoyl-amino acid conjugates biosynthesis
Linked pathways: a jasmonate -> jasmonic acid biosynthesis; (-)-jasmonate -> jasmonic acid biosynthesis
References: PMID 15258265, 17513307, 18812165, 9315685, 18458331, 17637677, 19349968, 9733548, 9141491

Summary:
Supporting evidence for this pathway in Arabidopsis thaliana col: This pathway is on the list of Accept-If-Predicted Pathways (AIPP) generated for the COMET project, which includes pathways that are present widely throughout the plant kingdom. The AIPP list contains pathways that are automatically accepted if they are predicted for any plant species database. However, AIPP pathways are not automatically imported into databases if they are not predicted by the Pathologic program. Summary from MetaCyc: Jasmonates (JA) are an important class of compounds, related to (-)-jasmonate, found throughout the plant kingdom as well as in fungi [PMID 17513307]. They participate in a number of biological processes including resistance to herbivores and some pathogens, protection against ozone, senescence, and reproductive development (reviewed in [PMID 19025383, 17513307]). Many different jasmonate precursors and jasmonate derivatives have biological activity, including jasmonoyl-amino acid conjugates. Different species may have a different array of JA-amino acid conjugates, and the biological activity of each compound may differ between species. For example, jasmonyl-L-isoleucine (JA-Ile) has been shown to have biological activity in a number of different plants, including Arabidopsis thaliana [PMID 15258265, 18247047], Nicotiana attenuata [PMID 17273867, 17085687], Achyranthes bidentata [PMID 18812165], Hordeum vulgare (barley) [PMID 9315685], Solanum lycopersicum (tomato) [PMID 18458331], Oryza sativa (rice) [PMID 9013895], and others. In Arabidopsis thaliana, jasmoonyl-L-isoleucine promotes the interaction between the COI1 protein (Coronatine-insensitive protein 1) and the TIFY10A (JAZ1) repressor protein. In this manner, JA-Ile is believed to help destabilize the JAZ1 repressor and thereby promote JA-responsive transcription [PMID 17637677]. COI1 and JAZ1 homologs have been found in other plants, such as tomato, where they also bind in a JA-Ile-dependent manner [PMID 18458331], indicating that JA-Ile might have a similar function in other plant species. However, this is not a universal phenomenon. For example, a treatment of 100 uM JA-Ile fails to stimulate JA-responsive emissions of volatile sesquiterpenes in Persicaria longiseta, a weed commonly found in Japan. Other differences in biological activity have been observed across species for many other conjugates including jasmonoyl-1-aminocyclopropane-1 carboxylate (JA-ACC), jasmonoyl-L-leucine (JA-leucine), and jasmoonyl-L-valine (JA-valine). Jasmonates are found in nature in two isomeric forms, which can have very different biological effects. For example, the biologically active form of jasmonoyl-L-isoleucine is (+)-7-epi-jasmonoyl-L-isoleucine, while (-)-jasmonoyl-L-isoleucine does not promote JAZ1/COI1 binding in vitro [PMID 19349968]. Initial studies actually suggested that (-)-jasmonoyl-L-isoleucine was a biologically active phytohormone [PMID 17291501], but it is now believed that this was due to impure preparations that contained small amounts of (+)-7-epi-jasmonoyl-L-isoleucine. In Arabidopsis thaliana no biological function has been identified yet for jasmonoyl-L-leucine, jasmonoyl-L-valine, jasmonoyl-L-phenylalanline, and jasmonoyl-1-aminocyclopropane-1 carboxylate, even though there is evidence that all of these compounds exist in this plant [PMID 15258265]. It is unclear whether these are storage forms of JA or catabolic intermediates. Another important phytohormone, (indol-3-yl)acetate (IAA), can be conjugated with several amino acids, as shown in the indole-3-acetate inactivation VIII pathway. Some of these compounds, such as (indol-3-yl)acetyl-L-aspartate, are targeted for further breakdown [PMID 9733548] while others, such as (indol-3-yl)acetyl-L-alanine, may serve as storage forms. A family of amidohydrolases can release free active (indol-3-yl)acetate from some of these storage IAA conjugates [PMID 7792259, 10072397]. To date, no corresponding JA-amidohydrolases have been identified in plants, even though such an enzyme has been detected in the fungus Lasiodiplodia theobromae [PMID 9141491]. Further work is required to determine the metabolic and functional fate of the "inactive" JA-amino acid conjugates identified in Arabidopsis thaliana. So far only one JA-amino acid conjugate synthetase, encoded by AT2G46370, has been discovered in Arabidopsis thaliana. In vitro the enzyme can catalyze the addition of many different amino acids to jasmonate [PMID 15258265, 17291501, 18247047]. However, in a AT2G46370 mutant of Arabidopsis thaliana only the level of jasmonoyl-L-isoleucine is reduced, suggesting that other enzymes must be responsible for the production of other JA-amino acid conjugates in this plant [PMID 15258265].

Reactions in order:
1. a jasmonate + L-phenylalanine + ATP => a jasmonoyl-L-phenylalanine + AMP + pyrophosphate (EC 6.3.2.52; RXN-10456)
   no enzyme is linked to this step in the database
2. a jasmonate + L-leucine + ATP => a jasmonoyl-L-leucine + AMP + pyrophosphate (EC 6.3.2.52; RXN-10459)
   no enzyme is linked to this step in the database
3. a jasmonate + L-valine + ATP => a jasmonoyl-L-valine + AMP + pyrophosphate (EC 6.3.2.52; RXN-10457)
   no enzyme is linked to this step in the database
   follows step 1
4. a jasmonate + L-isoleucine + ATP => a jasmonoyl-L-isoleucine + AMP + pyrophosphate (EC 6.3.2.52; RXN-10455)
   enzyme: jasmonyl-isoleucine synthetase, encoded by AT2G46370; evidence: PMID 12084835, 17637677, 15258265, 17291501, 19349968, 18247047. Note: JAR1 is a jasmonate:amino acid transferase that plays an important role in jasmonic acid metabolism and jasmonic acid signaling in Arabidopsis thaliana [PMID 15258265, 17291501, 18247047]. It is structurally related to the acyl adenylate-forming firefly luciferase superfamily of enzymes and it has adenylation activity in vitro[PMID 12084835]. In vivo, JAR1 appears to be primarily involved in the production of a jasmonoyl-L-isoleucine (JA-Ile). This compound has been shown to be an active form of jasmonic acid that promotes the interaction between COI1 (an F-box) protein and the JAZ1 repressor protein in Arabidopsis thaliana. In this manner, JA-Ile is believed to help destabilize the JAZ1 repressor and thereby promote JA-responsive transcription [PMID 17637677]. In vitro, JAR1 can catalyze the addition of many different amino acids to jasmonate [PMID 15258265, 17291501, 18247047]. A few of these JA-amino acid conjugates have been identified in Arabidopsis thaliana, including JA-Val, JA-Leu, JA-Phe, and JA-ACC, but their levels do not change in a jar1 mutant suggesting that other enzymes must catalyze the formation of these products in vivo [PMID 15258265]. In vitro analyses of JAR1 show that its Km for isoleucine (0.03 mM), is more than 60-fold lower than its Km for leucine (1.93 mM), phenylalanine (1.84 mM), and valine (2.49 mM) and provide an explanation for the in vivo production of JA-Ile by this enzyme. In addition, although JAR1 can act on (+)-jasmonate and OPC-4 (3-oxo-2-(2Z-pentenyl)-cyclopentane-1-butyric acid) in vitro, it shows the highest rate of activity with (-)-jasmonate[PMID 15258265]. 12-OH-jasmonyl-isoleucine, another JA conjugate identified in Arabidopsis thaliana, can also be formed in vitro by JAR1 but the physiological significance of this reaction is unknown [PMID 17291501]. There is increasing evidence that different stereoisomers of JA-Ile have very different biological activities. For example, initial studies suggested that (-)-JA-Ile was a biologically active phytohormone [PMID 17291501]. However, later work shows that (+)-7-epi-jasmonoyl-L-isoleucine is the biologically active form of the compound [PMID 19349968]. This compound exists at low levels in most commercial preparations of (-)-jasmonoyl-L-isoleucine and may explain the observed biologically activity originally associated with the (-)-JA-Ile stereoisomer. A pure preparation of (-)-JA-Ile does does not promote JAZ/COI1 binding in vitro [PMID 19349968]. Interestingly, the biologically active form, (+)-7-epi-jasmonoyl-L-isoleucine, more closely resembles the potent bacterial phytotoxin coronatine than (-)-jasmonoyl-L-isoleucine does [PMID 19349968, 19377448]. More work will be needed to determine whether JAR1 acts on (+)-7-epi-jasmonate to generate (+)-7-epi-jasmonoyl-L-isoleucine or whether this arises from the spontaneous epimerization of (-)-jasmonoyl-L-isoleucine after it has been synthesized by JAR1. Several jar1 mutants have been identified and studied [PMID 12084835, 18247047, 15258265]. These mutants demonstrate that JAR1 activity is required for wounding responses [PMID 18247047], protection against ozone damage, resistance to fungi and pathogens, and other jasmonate-related responses (see references in [PMID 15258265]). Outside of the realm of jasmonate metabolism, JAR1 can also promote the formation of pA4 (adenosine tetraphosphate) from tripolyphosphate (triphosphate) and ATP in vitro. It therefore remains possible that JAR1 could affect the pools of uncommon nucleoside polyphosphates present in Arabidopsis plants, but, no in vivo confirmation of this activity has been reported to date [PMID 17291501].
   enzyme: jasmonoyl--L-amino acid ligase, encoded by AT4G03400
   follows step 1, 2
5. a jasmonate + 1-aminocyclopropane-1-carboxylate + ATP => a jasmonoyl-1-aminocyclopropane-1 carboxylate + AMP + pyrophosphate (EC 6.3.2.52; RXN-10439)
   no enzyme is linked to this step in the database
   follows step 1, 2, 3

Genes (2): JAR1, DFL2
